MNXR180971: D-arabinose 1-dehydrogenase [NAD(P)]

Reaction: beta-D-arabinofuranose + NADP(+) = H(+) + NADPH + D-arabinono-1,4-lactone
Mass and charge balanced.
EC numbers: 1.1.1.117 (D-arabinose 1-dehydrogenase [NAD(P)(+)])

The same reaction in each source database:
- ModelSEED rxn35583 (D-arabinose 1-dehydrogenase [NAD(P)]; 1.1.1.117-RXN.c.metaexp.CPD-12043_NADP_NADPH; D-arabinose 1-dehydrogenase [NAD(P)+]; D-arabinose:NAD(P)+ 1-oxidoreductase): NADP + beta-D-arabinofuranose = NADPH + H+ + D-Arabinono-1,4-lactone
